Reaction: NAD+ + H2O + L-Alanine <-> Pyruvate + NADH + H+ + NH3 (SABIO-RK)

Bacillus subtilis: alanine dehydrogenase (EC 1.4.1.1).
  H+ + NADH + NH3 + Pyruvate => H2O + L-Alanine + NAD+; rate law Competitive inhibition; pH 6.6, 25 °C; concentration(NADH) 8e-05 M, concentration(NH3) 0.05 M, Ki(D-Lactate) 0.0047 ± 0.0003 M
  Pyruvate + NH3 + NADH + H+ => H2O + L-Alanine + NAD+; rate law Noncompetitive inhibition; pH 9.5, 25 °C; concentration(NH3) 0.05 M, Ki(D-Lactate) 1.4 ± 0.4 M, concentration(NADH) 8e-05 M, Ki(D-Lactate) 0.028 ± 0.003 M
Bacillus subtilis: alanine dehydrogenase (EC 1.4.1.1), ald (Q08352). Source: Kinetic mechanism of Bacillus subtilis L-alanine dehydrogenase (PMID 6794611).
  NAD+ + L-Alanine + H2O => NADH + H+ + Pyruvate + NH3; rate law Sequential ordered; pH 7.9, 25 °C; kcat 48 ± 3 s^-1, Km(NAD+) 0.00022 ± 2e-05 M, concentration(NAD+) 0 to 0.01 M, Ki(NAD+) 0.00033 ± 7e-05 M, concentration(L-Alanine) 0.002 to 0.1 M, Km(L-Alanine) 0.0044 ± 0.0007 M
  Pyruvate + H+ + NH3 + NADH => H2O + NAD+ + L-Alanine; rate law Sequential ordered; pH 7.9, 25 °C; Ki(NADH) 2.7e-06 ± 1e-07 M, kcat 1000 ± 90 s^-1, Km(Pyruvate) 0.00044 ± 6e-05 M, Km(NADH) 3.8e-05 ± 5e-06 M, Ki(Pyruvate) 0.0003 ± 2e-05 M, concentration(NH3) 0.01 to 0.15 M, concentration(Pyruvate) 0 to 0.025 M, concentration(NADH) 0 to 0.0002 M, Km(NH3) 0.16 ± 0.016 M
  L-Alanine + NAD+ + H2O => H+ + NADH + NH3 + Pyruvate; rate law Noncompetitive product inhibition; pH 7.9, 25 °C; concentration(L-Alanine) 0.003 M, Ki(NH3) 0.081 ± 0.01 M, Ki(NH3) 0.038 ± 0.004 M, Km(NAD+) 0.0032 ± 0.0004 M
  H2O + L-Alanine + NAD+ => H+ + NH3 + Pyruvate + NADH; inhibited by L-Lactate; rate law Dead-end inhibition; pH 6.6, 25 °C; Ki(L-Lactate) 0.0085 M, concentration(NAD+) 0.002 M
  H2O + L-Alanine + NAD+ => NADH + Pyruvate + H+ + NH3; inhibited by L-Lactate; rate law Competitive inhibition; pH 7.9, 25 °C; Ki(L-Lactate) 0.0089 ± 0.0002 M, Km(L-Alanine) 0.0032 ± 0.0004 M, concentration(NAD+) 0.002 M
  NAD+ + L-Alanine + H2O => H+ + NH3 + Pyruvate + NADH; inhibited by D-Lactate; rate law Dead-end inhibition; pH 6.6, 25 °C; Ki(D-Lactate) 0.037 M, Ki(D-Lactate) 0.029 M, concentration(NAD+) 0.002 M
  NAD+ + L-Alanine + H2O => NH3 + NADH + H+ + Pyruvate; inhibited by D-Lactate; rate law Noncompetitive inhibition; pH 7.9, 25 °C; Km(L-Alanine) 0.0032 ± 0.0004 M, Ki(D-Lactate) 0.13 ± 0.02 M, Ki(D-Lactate) 0.062 ± 0.006 M, concentration(NAD+) 0.002 M
  L-Alanine + NAD+ + H2O => NH3 + H+ + Pyruvate + NADH; inhibited by D-Lactate; rate law Dead-end inhibition; pH 9.5, 25 °C; concentration(NAD+) 0.002 M, Ki(D-Lactate) 1 M, Ki(D-Lactate) 0.426 M
  L-Alanine + NAD+ + H2O => NADH + NH3 + H+ + Pyruvate; inhibited by D-Alanine; rate law Noncompetitive inhibition; pH 7.9, 25 °C; Ki(D-Alanine) 0.21 ± 0.05 M, Km(L-Alanine) 0.0032 ± 0.0004 M, Ki(D-Alanine) 0.07 ± 0.01 M, concentration(NAD+) 0.002 M
  NAD+ + H2O + L-Alanine => H+ + NADH + Pyruvate + NH3; pH 7.9, 25 °C; concentration(NAD+) 0.002 M, Km(L-Alanine) 0.0032 ± 0.0004 M
  H2O + NAD+ + L-Alanine => NH3 + H+ + Pyruvate + NADH; inhibited by Oxamate; rate law Noncompetitive inhibition; pH 6.6, 25 °C; Ki(Oxamate) 0.0031 ± 0.0002 M, concentration(NAD+) 0.002 M, Ki(Oxamate) 0.016 ± 0.014 M
  H2O + L-Alanine + NAD+ => H+ + Pyruvate + NH3 + NADH; inhibited by Oxamate; rate law Noncompetitive inhibition; pH 7.9, 25 °C; Ki(Oxamate) 0.031 ± 0.005 M, Km(L-Alanine) 0.0032 ± 0.0004 M, Ki(Oxamate) 0.015 ± 0.001 M, concentration(NAD+) 0.002 M
  NADH + NH3 + Pyruvate + H+ => L-Alanine + NAD+ + H2O; inhibited by L-Lactate; rate law Competitive inhibition; pH 6.6, 25 °C; Ki(L-Lactate) 0.0092 ± 0.0005 M, concentration(NH3) 0.05 M, concentration(NADH) 8e-05 M
  H+ + NH3 + Pyruvate + NADH => H2O + L-Alanine + NAD+; inhibited by L-Lactate; rate law Noncompetitive inhibition; pH 7.9, 25 °C; concentration(NH3) 0.05 M, Ki(L-Lactate) 160 ± 20, Ki(L-Lactate) 0.031 ± 0.002 M, concentration(NADH) 8e-05 M
  Pyruvate + NH3 + H+ + NADH => H2O + L-Alanine + NAD+; inhibited by D-Lactate; rate law Competitive inhibition; pH 7.9, 25 °C; concentration(NH3) 0.05 M, Ki(D-Lactate) 0.018 ± 0.001 M, concentration(NADH) 8e-05 M
  Pyruvate + NH3 + NADH + H+ => L-Alanine + NAD+ + H2O; inhibited by D-Alanine; rate law Competitive inhibition; pH 7.9, 25 °C; concentration(NADH) 8e-05 M, concentration(NH3) 0.05 M, Ki(D-Alanine) 0.011 ± 0.001 M
  NADH + Pyruvate + NH3 + H+ => L-Alanine + H2O + NAD+; rate law Noncompetitive product inhibition; pH 7.9, 25 °C; concentration(NADH) 8e-05 M, Ki(L-Alanine) 0.0034 ± 0.0001 M, concentration(NH3) 0.05 M, Ki(L-Alanine) 0.11 ± 0.02 M
  H+ + NADH + NH3 + Pyruvate => L-Alanine + NAD+ + H2O; inhibited by Oxamate; rate law Competitive inhibition; pH 6.6, 25 °C; Ki(Oxamate) 0.00108 ± 5e-05 M, concentration(NADH) 8e-05 M, concentration(NH3) 0.05 M
  NH3 + Pyruvate + H+ + NADH => L-Alanine + NAD+ + H2O; inhibited by Oxamate; rate law Competitive inhibition; pH 7.9, 25 °C; concentration(NADH) 8e-05 M, Ki(Oxamate) 0.0041 ± 0.0002 M, concentration(NH3) 0.05 M
  NADH + H+ + Pyruvate + NH3 => L-Alanine + H2O + NAD+; rate law Substrate inhibition; pH 9.35, 25 °C; concentration(NADH) 0.0002 M, Ki(NH3) 0.16 ± 0.03 M, concentration(Pyruvate) 0.03 M, concentration(NH3) 0.01 to 0.15 M
  NAD+ + L-Alanine + H2O => H+ + NH3 + NADH + Pyruvate; rate law Inhibition; pH 7.9, 25 °C; concentration(NADH) 0 to 2.25e-05 M, concentration(L-Alanine) 0.03 to 0.6 M, unknown 4.9 ± 0.8, Ki(NADH) 3.3e-06 ± 1e-07 M, Ki(L-Alanine) 0.075 ± 0.003 M, concentration(NAD+) 0.0002 M
  L-Alanine + NAD+ + H2O => NH3 + NADH + H+ + Pyruvate; inhibited by L-Lactate; rate law Noncompetitive inhibition; pH 7, 25 °C; Ki(L-Lactate) 0.12 ± 0.02 M, Ki(L-Lactate) 0.021 ± 0.001 M
  H+ + Pyruvate + NADH + NH3 => L-Alanine + H2O + NAD+; inhibited by Oxamate; rate law Noncompetitive inhibition; pH 9.5, 25 °C; concentration(Pyruvate) 0.0001 M, Ki(Oxamate) 0.039 ± 0.002 M, concentration(NH3) 0.05 M, Ki(Oxamate) 0.09 ± 0.017 M
  H+ + Pyruvate + NH3 + NADH => H2O + L-Alanine + NAD+; inhibited by Oxamate; rate law Uncompetitive inhibition; pH 6.45, 25 °C; Ki(Oxamate) 0.0071 ± 0.0002 M, concentration(NH3) 0.05 M, concentration(Pyruvate) 0.0001 M
Streptomyces fradiae: valine dehydrogenase (NADP+) (EC 1.4.1.8), vdh (P40176). Source: Valine dehydrogenase from Streptomyces fradiae: purification and properties (PMID 3269392).
  NAD+ + L-Alanine + H2O => NH3 + NADH + Pyruvate + H+; tissue mycelium; rate law Michaelis-Menten; pH 10.6, 30 °C; concentration(L-Alanine) 0.0002 to 0.02 M, Km(L-Alanine) 0.0282 ± 0.00075 M, concentration(NAD+) 0.0015 M
  H+ + NADH + NH3 + Pyruvate => H2O + L-Alanine + NAD+; tissue mycelium; rate law Michaelis-Menten; pH 8.8, 30 °C; concentration(NH3) 0.1 M, Km(Pyruvate) 0.025 ± 0.0006 M, concentration(NADH) 0.0001 M, concentration(Pyruvate) 0.0001 to 0.02 M